CCNB2-CDC2 complex

Organism: Homo sapiens

Subunits:
G2/mitotic-specific cyclin-B2 (CCNB2, UniProt O95067). Essential for the control of the cell cycle at the G2/M (mitosis) transition.
Cell division protein kinase 1 (CDK1, UniProt P06493), EC 2.7.11.22; 2.7.11.23. Plays a key role in the control of the eukaryotic cell cycle. It is required in higher cells for entry into S-phase and mitosis. p34 is a component of the kinase complex that phosphorylates the repetitive C-terminus of RNA polymerase II